MNXR192624: (S)-2-hydroxy-2-phenylacetate:acceptor 2-oxidoreductase

Reaction: FMNH2 (MNXM1107623) + 2 H(+) (MNXM1) + phenylglyoxylate (MNXM764) = FMN (MNXM1364147) + (S)-mandelate (MNXM726677)
Mass and charge balanced.
Compounds:
- FMNH2 (MNXM1107623; chebi:57618), C17H21N4O9P, charge -2, SMILES CC1=C(C)C=C2C(=C1)NC1=C(NC(=O)NC1=O)N2C[C@H](O)[C@H](O)[C@H](O)COP(=O)([O-])[O-]
- H(+) (MNXM1; mnx:PROTON), H, charge 1, SMILES [H+]
- phenylglyoxylate (MNXM764; chebi:36656), C8H5O3, charge -1, SMILES O=C([O-])C(=O)C1=CC=CC=C1
- FMN (MNXM1364147; chebi:17621), C17H21N4O9P, charge 0, SMILES CC1=C(C)C=C2C(=C1)N=C1C(=O)NC(=O)N=C1N2C[C@H](O)[C@H](O)[C@H](O)COP(=O)(O)O
- (S)-mandelate (MNXM726677; chebi:17756), C8H7O3, charge -1, SMILES O=C([O-])[C@@H](O)C1=CC=CC=C1
EC numbers: 1.1.99.31 ((S)-mandelate dehydrogenase)

The same reaction in each source database:
- KEGG R07664 ((S)-2-hydroxy-2-phenylacetate:acceptor 2-oxidoreductase): (S)-Mandelate + FMN <=> alpha-Oxo-benzeneacetic acid + Reduced FMN
- SABIO-RK 6623: Riboflavin-5-phosphate + (S)-Mandelate = Reduced FMN + alpha-Oxo-benzeneacetic acid
- ModelSEED rxn07479 ((S)-2-hydroxy-2-phenylacetate:acceptor 2-oxidoreductase; R07664): FMN + (S)-Mandelate = FMNH2 + Benzoylformate
